long-chain acyl-[ACP]:L-phenylalanine N-acyltransferase
Rhea reaction RHEA:84091

Enzyme classification: EC 2.3.1.327, long-chain acyl-[ACP]:L-phenylalanine N-acyltransferase
Equation: 11-methyldodecanoyl-[ACP] + L-phenylalanine = N-(11-methyldodecanoyl)-L-phenylalanine + holo-[ACP] + H(+)
Left side:
- 11-methyldodecanoyl-[ACP]: GENERIC:20299; reactive part O-(S-11-methyldodecanoylpantetheine-4-phosphoryl)serine residue (CHEBI:233597)
- L-phenylalanine [L-phenylalanine zwitterion]: CHEBI:58095; formula C9H11NO2, charge 0; SMILES [NH3+][C@@H](Cc1ccccc1)C(=O)[O-]
Right side:
- N-(11-methyldodecanoyl)-L-phenylalanine [N-(11-methyldodecanoyl)-L-phenylalanine(1−)]: CHEBI:232395; formula C22H34NO3, charge -1; SMILES CC(C)CCCCCCCCCC(=O)N[C@@H](Cc1ccccc1)C(=O)[O-]
- holo-[ACP]: GENERIC:9685; reactive part O-(pantetheine-4'-phosphoryl)-L-serine residue (CHEBI:64479)
- H(+) [hydron]: CHEBI:15378; formula H, charge 1; SMILES [H+]
Reaction SMILES (left to right): *N[C@@H](COP(=O)([O-])OCC(C)(C)[C@@H](O)C(=O)NCCC(=O)NCCSC(=O)CCCCCCCCCC(C)C)C(*)=O.[NH3+][C@@H](CC1=CC=CC=C1)C(=O)[O-]>>CC(C)CCCCCCCCCC(=O)N[C@@H](CC1=CC=CC=C1)C(=O)[O-].*N[C@@H](COP(=O)([O-])OCC(C)(C)[C@@H](O)C(=O)NCCC(=O)NCCS)C(*)=O.[H+]
Status: approved, chemically balanced.
Cross-references: MetaCyc RXN-24612; KEGG R13432

Literature: PMID:21714057
